The purine metabolic pathway surrounded by the scaled intensities of relevant biochemicals
The influence of progesterone on bovine uterine fluid energy, nucleotide, vitamin, cofactor, peptide, and xenobiotic composition during the conceptus elongation-initiation window. Constantine A. Simintiras, et al. Sci Rep. 2019;9:7716. PMC6531537, F5

The purine metabolic pathway surrounded by the scaled intensities of relevant biochemicals. Biochemical node colour corresponds to day by progesterone (P4) interaction – dark red indicates a significant (p ≤ 0.05) interaction (node border thickness is inversely proportional to the magnitude of the p-value). Within these statistically significant nodes, node diameter is correlated to metabolic hierarchy (cofactor and intermediate metabolite nodes are smallest, followed by by-products, and central metabolites). Light red depicts an increasing trend (0.05 < p < 0.10), black depicts an identified amino acid which did not exhibit a day by progesterone interaction, and grey represents a biochemical present in the metabolic library but not detected in this study. Box plots: The y-axes are the relative metabolite concentrations, with the central horizontal line representing the median value with outer boundaries depicting the upper and lower quartile limits. Error bars depict the minimum and maximum distributions, with + representing the mean value and ○ the extreme data point. Abbreviations: Day 12 Normal P4 (12N), Day 12 High P4 (12H), Day 13 Normal P4 (13N), Day 13 High P4 (13H), Day 14 Normal P4 (14N), Day 14 High P4 (14H).
